MNXR167234: reaction in the MetaNetX namespace

Reaction: 2 Fe(II)-[cytochrome b5] + (11E)-octadecenoyl-CoA + O2 = 2 Fe(III)-[cytochrome b5] + (9Z,11E)-octadecadienoyl-CoA + 2 H2O
Not balanced or not checked.
Compounds:
- Fe(II)-[cytochrome b5] (MNXM1090125; rheaG:10438)
- (11E)-octadecenoyl-CoA (MNXM145645; chebi:74296), C39H64N7O17P3S, charge -4, SMILES CCCCCC/C=C/CCCCCCCCCC(=O)SCCNC(=O)CCNC(=O)[C@H](O)C(C)(C)COP(=O)([O-])OP(=O)([O-])OC[C@H]1O[C@@H](N2C=NC3=C2N=CN=C3N)[C@H](O)[C@@H]1OP(=O)([O-])[O-]
- O2 (MNXM735438; chebi:15379), O2, charge 0, SMILES O=O
- Fe(III)-[cytochrome b5] (MNXM1090126; rheaG:10439)
- (9Z,11E)-octadecadienoyl-CoA (MNXM146467; chebi:74297), C39H62N7O17P3S, charge -4, SMILES CCCCCC/C=C/C=C\CCCCCCCC(=O)SCCNC(=O)CCNC(=O)[C@H](O)C(C)(C)COP(=O)([O-])OP(=O)([O-])OC[C@H]1O[C@@H](N2C=NC3=C2N=CN=C3N)[C@H](O)[C@@H]1OP(=O)([O-])[O-]
- H2O (WATER; mnx:WATER), H2O, charge 0, SMILES [H]O[H]

The same reaction in each source database:
- Rhea 36935: (11E)-octadecenoyl-CoA + 2 Fe(II)-[cytochrome b5] + O2 + 2 H(+) = (9Z,11E)-octadecadienoyl-CoA + 2 Fe(III)-[cytochrome b5] + 2 H2O
